Pathway: peptidoglycan biosynthesis
Organism: Mycobacteroides abscessus (strain ATCC 19977 / DSM 44196 / CCUG 20993 / CIP 104536 / JCM 13569 / NCTC 13031 / TMC 1543 / L948) (Mycobacterium abscessus)

Class: Cell wall biogenesis

Member: Peptidoglycan D,D-transpeptidase MAB_3167c, gene MAB_3167c, UniProt B1MDC3, EC 3.4.16.4
  Preferential cleavage: (Ac)2-L-Lys-D-Ala-|-D-Ala. Also transpeptidation of peptidyl-alanyl moieties that are N-acyl substituents of D-alanine.
  Location: Cell inner membrane; Lipid-anchor; Periplasmic side. Cell septum
  Function: Transpeptidase that catalyzes cross-linking of the peptidoglycan cell wall (By similarity). Required for normal cell elongation and division (PubMed:35659317). Required for adequate localization of FtsZ (PubMed:35659317). Involved in resistance to antibiotics including beta-lactams (PubMed:35659317).
  Evidence for the pathway: by similarity
Member: Phospho-N-acetylmuramoyl-pentapeptide-transferase, gene mraY (MAB_2003), UniProt B1MP34, EC 2.7.8.13
  UDP-N-acetyl-alpha-D-muramoyl-L-alanyl-gamma-D-glutamyl-meso-2,6-diaminopimeloyl-D-alanyl-D-alanine + di-trans,octa-cis-undecaprenyl phosphate = di-trans,octa-cis-undecaprenyl diphospho-N-acetyl-alpha-D-muramoyl-L-alanyl-D-glutamyl-meso-2,6-diaminopimeloyl-D-alanyl-D-alanine + UMP [RHEA:28386]
  Cofactors: Mg(2+)
  Location: Cell membrane; Multi-pass membrane protein
  Evidence for the pathway: by sequence model
Member: UDP-N-acetylglucosamine 1-carboxyvinyltransferase, gene murA (MAB_1457), UniProt O32849, EC 2.5.1.7
  phosphoenolpyruvate + UDP-N-acetyl-alpha-D-glucosamine = UDP-N-acetyl-3-O-(1-carboxyvinyl)-alpha-D-glucosamine + phosphate [RHEA:18681]
  Location: Cytoplasm
  Function: Cell wall formation. Adds enolpyruvyl to UDP-N-acetylglucosamine.
  Evidence for the pathway: by sequence model
Member: UDP-N-acetylmuramate--L-alanine ligase, gene murC (MAB_2007), UniProt B1MP38, EC 6.3.2.8
  UDP-N-acetyl-alpha-D-muramate + L-alanine + ATP = UDP-N-acetyl-alpha-D-muramoyl-L-alanine + ADP + phosphate + H(+) [RHEA:23372]
  Location: Cytoplasm
  Evidence for the pathway: by sequence model
